Organism: Burkholderia mallei (strain NCTC 10229)

Member: Lipid-A-disaccharide synthase, gene lpxB (BMA10229_A3269), UniProt A2SB86, EC 2.4.1.182
  a lipid X + a UDP-2-N,3-O-bis[(3R)-3-hydroxyacyl]-alpha-D-glucosamine = a lipid A disaccharide + UDP + H(+) [RHEA:67828]
  Evidence for the pathway: by sequence model
Member: UDP-3-O-acylglucosamine N-acyltransferase, gene lpxD (BMA10229_A3266), UniProt A2SB83, EC 2.3.1.191
  a UDP-3-O-[(3R)-3-hydroxyacyl]-alpha-D-glucosamine + a (3R)-hydroxyacyl-[ACP] = a UDP-2-N,3-O-bis[(3R)-3-hydroxyacyl]-alpha-D-glucosamine + holo-[ACP] + H(+) [RHEA:53836]
  Function: Catalyzes the N-acylation of UDP-3-O-acylglucosamine using 3-hydroxyacyl-ACP as the acyl donor. Is involved in the biosynthesis of lipid A, a phosphorylated glycolipid that anchors the lipopolysaccharide to the outer membrane of the cell.
  Evidence for the pathway: by sequence model

Pathway: LPS lipid A biosynthesis (bacterial outer membrane biogenesis) in Burkholderia mallei (strain NCTC 10229).
